MNXR120644: reaction in the MetaNetX namespace

Reaction: UDP-2,4-diacetamido-2,4,6-trideoxy-beta-L-idose (MNXM1100445) + CoA (MNXM727276) = UDP-4-amino-4,6-dideoxy-N-acetyl-beta-L-idosamine (MNXM1100673) + acetyl-CoA (MNXM1104266)
Mass and charge balanced.
Compounds:
- UDP-2,4-diacetamido-2,4,6-trideoxy-beta-L-idose (MNXM1100445; keggC:C22252), C19H30N4O16P2, charge 0, SMILES CC(=O)N[C@H]1[C@@H](OP(=O)(O)OP(=O)(O)OC[C@H]2O[C@@H](N3C=CC(=O)NC3=O)[C@H](O)[C@@H]2O)O[C@@H](C)[C@@H](NC(C)=O)[C@@H]1O
- CoA (MNXM727276; chebi:57287), C21H32N7O16P3S, charge -4, SMILES CC(C)(COP(=O)([O-])OP(=O)([O-])OC[C@H]1O[C@@H](N2C=NC3=C2N=CN=C3N)[C@H](O)[C@@H]1OP(=O)([O-])[O-])[C@@H](O)C(=O)NCCC(=O)NCCS
- UDP-4-amino-4,6-dideoxy-N-acetyl-beta-L-idosamine (MNXM1100673; keggC:C22276), C17H28N4O15P2, charge 0, SMILES CC(=O)N[C@H]1[C@@H](OP(=O)(O)OP(=O)(O)OC[C@H]2O[C@@H](N3C=CC(=O)NC3=O)[C@H](O)[C@@H]2O)O[C@@H](C)[C@@H](N)[C@@H]1O
- acetyl-CoA (MNXM1104266; chebi:57288), C23H34N7O17P3S, charge -4, SMILES CC(=O)SCCNC(=O)CCNC(=O)[C@H](O)C(C)(C)COP(=O)([O-])OP(=O)([O-])OC[C@H]1O[C@@H](N2C=NC3=C2N=CN=C3N)[C@H](O)[C@@H]1OP(=O)([O-])[O-]
EC numbers: 2.3.1; 2.3.1.-

The same reaction in each source database:
- KEGG R12561: UDP-4-amino-4,6-dideoxy-N-acetyl-beta-L-idosamine + Acetyl-CoA <=> UDP-2,4-diacetamido-2,4,6-trideoxy-beta-L-idose + CoA
- MetaCyc RXN-17081: UDP-4-amino-4,6-dideoxy-N-acetyl-beta-L-idosamine + acetyl-CoA => UDP-2,4-diacetamido-2,4,6-trideoxy-beta-L-idopyranose + coenzyme A + H+
- ModelSEED rxn46997: Acetyl-CoA + UDP-2-amino-4-acetamido-2,4,6-trideoxy-beta-L-idopyranose = CoA + H+ + UDP-2,4-diacetamido-2,4,6-trideoxy-beta-L-idopyranose
